Coenzyme A biosynthesis in Brachyspira hyodysenteriae (strain ATCC 49526 / WA1)

Class: Cofactor biosynthesis

Sub-pathway: CoA from (R)-pantothenate
Step 4 of 5: Phosphopantetheine adenylyltransferase, gene coaD (BHWA1_01208), UniProt C0R0Q0, EC 2.7.7.3
  (R)-4'-phosphopantetheine + ATP + H(+) = 3'-dephospho-CoA + diphosphate [RHEA:19801]
  Cofactors: Mg(2+)
  Location: Cytoplasm
  Evidence for the pathway: by sequence model
